Pathway figure: Hypothetical schematic of a DAergic synapse
Paper: Pharmacogenetic Treatments for Drug Addiction. Colin N. Haile, et al. Am J Drug Alcohol Abuse. ;35(3):161-177. PMC2754046, FIG. 1
Possible Homo sapiens genes, matched automatically to the figure's text: TH, DBH, COMT

Caption: Hypothetical schematic of a DAergic synapse. Presynaptic neuron contains DA precursors leading to vesicular DA fusing with the presynaptic membrane and being released into the synaptic cleft. DA then stimulates DAergic receptors on the postsynaptic cell. DA is inactivated by being sequestered back into the presynaptic neuron by the DA transporter (DAT). DA may also be metabolized extra-synaptically by catechol-O-methyl transferase (COMT). DA present in the cytosol is taken up by the vesicular transporter (VMAT) for degradation and repackaging. Tyrosine hydroxylase is the rate-limiting enzyme in DA synthesis. Dopamine beta-hydroxylase (DβH) is responsible for the formation of norepinephrine (NE). Intracellular mechanisms associated with the cAMP-PKA-CREB pathway through DA D1-like and D2-like receptors are represented in the postsynaptic neuron. D1 stimulates through Gαs whereas D2 receptor activation inhibits cAMP levels via adenylate cyclase (AC) through Gαi G-proteins. cAMP enhances the dissociation of the regulatory subunit of proteins kinase A (PKA) from the catalytic subunit (Cα) causing activation. PKA-Cα may translocate to the nucleus where it phosphorylates cAMP-response element binding protein (CREB) that leads to cAMP response element (CRE)-mediated gene expression. PKA-Cα may phosphorylate other receptors or channels as well. This kinase also phosphorylates dopamine-and cAMP-regulated-phosphoprotein 32 kDa (DARPP-32) at position Thr34, that then leads to regulation of other intracellular proteins and effects on the neuron.
